Organism: Homo sapiens

Steps (the source gives no order; links and order are inferred where one step's product is used by another):

Step 1
Equation: FAK (PTK2) => FAK (PTK2) {active}
Catalysed by: MUSK/RAPSYN/SRC/RAPSYN/SRC/ACH Receptor gamma polypeptide/ACH Receptor beta polypeptide 1/agrin
Where:
  MUSK/RAPSYN/SRC/RAPSYN/SRC/ACH Receptor gamma polypeptide/ACH Receptor beta polypeptide 1/agrin = complex of MUSK, 2 SRC {active}, ACH Receptor gamma polypeptide (CHRNG), 2 RAPSYN (RAPSN), agrin (AGRN), ACH Receptor beta polypeptide 1 (CHRNB1)
Leads to: step 2

Step 2
Equation: PI3K => PI3K {active}
Catalysed by: FAK (PTK2) {active}
Where:
  PI3K = complex of PI3K regulatory subunit polypeptide 1 (PIK3R1), phosphatidylinositol-4,5-bisphosphate 3-kinase (PIK3CA)
  PI3K {active} = complex of PI3K regulatory subunit polypeptide 1 (PIK3R1), phosphatidylinositol-4,5-bisphosphate 3-kinase (PIK3CA)
Leads to: step 3

Step 3
Equation: PIP2 => PIP3
Catalysed by: PI3K {active}
Leads to: step 4

Step 4
Equation: PDK-1 (PDPK1) => PDK-1 (PDPK1) {active}
Catalysed by: PIP3
Leads to: step 5

Step 5
Equation: AKT (AKT1) => AKT (AKT1) {active}
Catalysed by: PDK-1 (PDPK1) {active}
Leads to: step 6, step 14, step 11

Step 6
Equation: FKHRL1 (FOXO3) => FKHRL1 (FOXO3) {active}
Compartment: cytoplasm
Catalysed by: AKT (AKT1) {active}
Leads to: step 7, step 10

Step 7
Equation: FKHRL1 (FOXO3) {active} => FKHRL1 (FOXO3)
Compartment: cytoplasm
Leads to: step 6, step 8

Step 8: Transport
Equation: FKHRL1 (FOXO3) [cytoplasm] => FKHRL1 (FOXO3) [nucleus]
Leads to: step 9

Step 9: Gene expression
Product: FAS L (FASLG)
Positive regulators: FKHRL1 (FOXO3) [nucleus]

Step 10: Complex assembly
Equation: 14-3-3 (YWHAH) + FKHRL1 (FOXO3) {active} [cytoplasm] => FKHRL1/14-3-3
Where:
  FKHRL1/14-3-3 = complex of 14-3-3 (YWHAH), FKHRL1 (FOXO3) {active}

Step 11
Equation: TERT => TERT {active}
Compartment: cytoplasm
Catalysed by: AKT (AKT1) {active}
Leads to: step 12

Step 12: Transport
Equation: TERT {active} [cytoplasm] => TERT {active} [nucleus]
Leads to: step 13

Step 13: Gene expression
Positive regulators: TERT {active} [nucleus]

Step 14
Equation: BAD => BAD {inactive}
Catalysed by: AKT (AKT1) {active}

Step 15
Equation: PYK2 (PTK2B) => PYK2 (PTK2B) {active}
Catalysed by: MUSK/RAPSYN/SRC/RAPSYN/SRC/ACH Receptor gamma polypeptide/ACH Receptor beta polypeptide 1/agrin

Genes (17): AGRN, AKT1, BAD, CHRNB1, CHRNG, FASLG, FOXO3, MUSK, PDPK1, PIK3CA, PIK3R1, PTK2, PTK2B, RAPSN, SRC, TERT, YWHAH

Name of the pathway: role of nicotinic acetylcholine receptors in the regulation of apoptosis
BioCarta (as imported by the Pathway Interaction Database) achpathway